Candidate Homo sapiens genes, from OCR of the figure and alias matching: RAC1, TNF, HIF1A

Caption: Possible mechanisms underlying the impairment of the HIF-1α pathway by hyperglycemia (2). A, B, C: the roles of hyperglycemia-induced ROS; A: The reaction between O2- and NO results in a decrease in steady-state NO concentration and thereby reduces NO-induced HIF-1α accumulation and activation; B: Rac1 contributes to HIF-1α expression and transactivation; ROS inhibits HIF-1 expression through repression of Rac1 expression; C: ROS degrade HIF-1α by activating a proline hydroxylase in the presence of iron and by increasing ubiquitin-proteasome activity; D: The inhibition of HIF-1α might be involved in the role of TNF-α, angiotensin II and the insulin pathway (insulin, IGF-1, IGF-2). HIF-1: hypoxia-inducible factor 1; IGF: insulin-like growth factor; NO: nitric oxide; O2-: superoxide; PHDs: prolyl hydroxylases; ROS: reactive oxygen species; TNF-α: tumor necrosis factor-α.
Paper: The Possible Mechanisms Underlying the Impairment of HIF-1α Pathway Signaling in Hyperglycemia and the Beneficial Effects of Certain Therapies. Haijuan Xiao, et al. Int J Med Sci. 2013;10(10):1412-1421. PMC3752727, F2
Pathway figure: Possible mechanisms underlying the impairment of the HIF-1A pathway by hyperglycemia (2)
